Candidate Homo sapiens genes, from OCR of the figure and alias matching: HLA-DMA, FLNB, USO1, NXF1, SEC14L2, TAP1, TAP2, ABCB9

Caption: . Strategy for ambient aqueous-phase synthesis of COFs. (a) Mechanistic pathway of the Michael addition–elimination reaction of β-ketoenamines and aromatic amines. (b) Model reaction between DPPO and BA to form APPO and DMA. (c) Condensation of TDOEB and TAPT, TCTAB, DMB or DMOB to give JUC-520, JUC-521, JUC-522 or JUC-523 with different pores.
Paper: Ambient aqueous-phase synthesis of covalent organic frameworks for degradation of organic pollutants †Electronic supplementary information (ESI) available: Procedure for the preparation of COFs, SEM images, FT-IR spectra, solid-state 13C NMR spectra, TGA analysis, stability test, PXRD patterns and structures, unit cell parameters and fractional atomic coordinates, and BET plots. See DOI: 10.1039/c9sc03725j . Yaozu Liu, et al. Chem Sci. 2019 Dec 14;10(46):10815-10820. PMC7066675, SF1
Pathway figure: Strategy for ambient aqueous-phase synthesis of COFs
